A biochemical reaction

## Equation
5,10-Methylenetetrahydrofolate + NAD+ <=> 5,10-Methenyltetrahydrofolate + NADH

## Compounds
NAD+ (C00003, C21H28N7O14P2)
NADH (C00004, C21H29N7O14P2)
5,10-Methylenetetrahydrofolate (C00143, C20H23N7O6)
5,10-Methenyltetrahydrofolate (C00445, C20H22N7O6)

## Substrate-product pairs
NAD+ / NADH (RC00001)
5,10-Methylenetetrahydrofolate / 5,10-Methenyltetrahydrofolate (RC00202)

## Pathways
One carbon pool by folate (map00670)
Metabolic pathways (map01100)
Biosynthesis of cofactors (map01240)

## Modules
C1-unit interconversion, eukaryotes (M00141)

This reaction is 5,10-methylenetetrahydrofolate:NAD+ oxidoreductase.
KEGG reaction R01218

## Enzymes
methylenetetrahydrofolate dehydrogenase (NAD+) (EC 1.5.1.15)

## Orthologs
methylenetetrahydrofolate dehydrogenase (NAD+) (MTD1, K00295): budding yeast MTD1
methylenetetrahydrofolate dehydrogenase(NAD+) / 5,10-methenyltetrahydrofolate cyclohydrolase (MTHFD2, K13403): human MTHFD2, MTHFD2L

## Cross-references
RHEA: 22895
